Organism: Klebsiella variicola (strain 342) (Klebsiella pneumoniae)

Sub-pathway: L-seryl-tRNA(Sec) from L-serine and tRNA(Sec)
Step 1 of 1: Serine--tRNA ligase, gene serS (KPK_3635), UniProt B5XY99, EC 6.1.1.11
  tRNA(Ser) + L-serine + ATP = L-seryl-tRNA(Ser) + AMP + diphosphate + H(+) [RHEA:12292]
  tRNA(Sec) + L-serine + ATP = L-seryl-tRNA(Sec) + AMP + diphosphate + H(+) [RHEA:42580]
  Location: Cytoplasm
  Evidence for the pathway: by sequence model

Sub-pathway: selenocysteinyl-tRNA(Sec) from L-seryl-tRNA(Sec) (bacterial route)
Step 1 of 1: L-seryl-tRNA(Sec) selenium transferase, gene selA (KPK_0157), UniProt B5XMW1, EC 2.9.1.1
  L-seryl-tRNA(Sec) + selenophosphate + H(+) = L-selenocysteinyl-tRNA(Sec) + phosphate [RHEA:22728]
  Cofactors: pyridoxal 5'-phosphate
  Location: Cytoplasm
  Function: Converts seryl-tRNA(Sec) to selenocysteinyl-tRNA(Sec) required for selenoprotein biosynthesis.
  Evidence for the pathway: by sequence model

Pathway: selenocysteinyl-tRNA(Sec) biosynthesis (aminoacyl-trna biosynthesis) in Klebsiella variicola (strain 342) (Klebsiella pneumoniae).
